An enzyme

Reaction
N-acyl-D-aspartate + H2O = a carboxylate + D-aspartate

Reactions in KEGG
N-Acyl-D-aspartate + H2O <=> Carboxylate + D-Aspartate (R02182)

Substrates
N-acyl-D-aspartate; H2O

Products
carboxylate; D-aspartate

The enzyme described above: N-acyl-D-aspartate deacylase
EC 3.5.1.83
Class: Hydrolases > Acting on carbon-nitrogen bonds, other than peptide bonds > In linear amides
Systematic name: N-acyl-D-aspartate amidohydrolase

Comment
The enzyme from Alcaligenes xylosoxydans subsp. xylosoxydans is specific for N-acyl-D-aspartate. Requires zinc.

Orthologs
N-acyl-D-aspartate deacylase (K20817)

History
EC 3.5.1.83 created 1999

References
Moriguchi M et al. Purification and characterization of novel N-acyl-D-aspartate amidohydrolase from Alcaligenes xylosoxydans subsp. xylosoxydans A-6. Biosci Biotechnol Biochem 57:1145-8 (1993) PMID:7763985
Wakayama M et al. Cloning, expression and nucleotide sequence of the N-acyl-D-aspartate amidohydrolase gene from Alcaligenes xylosoxydans subsp. xylosoxydans A-6. J Ferment Bioeng 80:311-317 (1995)
